Utilization of phospholipids

Organism: Plasmodium falciparum 3D7
Source: Malaria Parasite Metabolic Pathways (MPMP)

Proteins in the map:
- 1-acylGlycerol-3-phosphate O-acyltransferase (EC 2.3.1.51): PF3D7_1444300 (1-acyl-sn-glycerol-3-phosphate acyltransferase, putative)
- acyl-CoA hydrolase (EC 3.1.2.20): PF3D7_0217900 (thioesterase/thiol ester dehydrase-isomerase, putative)
- Acylglycerol lipase (EC 3.1.1.23): PF3D7_1001600 (exported lipase 2)
- Cytochrome b5: PF3D7_0918100 (cytochrome b5-like heme/steroid binding protein, putative); PF3D7_1232300 (cytochrome b5, putative)
- Diacylglycerol kinase (EC 2.7.1.107): PF3D7_1471400 (diacylglycerol kinase, putative)
- Diacylglycerol O-acyltransferase (EC 2.3.1.20): PF3D7_0322300 (diacylglycerol O-acyltransferase)
- esterase, putative (EC 3.1.1.5): PF3D7_1038900; PF3D7_1252600
- Glycerol-3-phosphate dehydrogenase (EC 1.1.1.8): PF3D7_1114800 (glycerol-3-phosphate dehydrogenase, putative)
- glycerol-3-phosphate dehydrogenase [NAD+], putative (EC 1.1.1.8): PF3D7_1216200
- Glycerol-3-phosphate O-acyltransferase (EC 2.3.1.15): PF3D7_1318200 (glycerol-3-phosphate 1-O-acyltransferase, putative)
- Glycerophosphodiester phosphodiesterase (EC 3.1.4.46): PF3D7_1406300 (glycerophosphodiester phosphodiesterase)
- lipase maturation factor: PF3D7_0824700 (lipase maturation factor, putative)
- Long-chain-fatty-acid-CoA ligase (EC 6.2.1.3): PF3D7_0215000 (acyl-CoA synthetase); PF3D7_0215300 (acyl-CoA synthetase); PF3D7_0301000 (acyl-CoA synthetase); PF3D7_0401900 (acyl-CoA synthetase); PF3D7_0525100 (acyl-CoA synthetase); PF3D7_0619500 (acyl-CoA synthetase); PF3D7_0731600 (acyl-CoA synthetase); PF3D7_1238800 (acyl-CoA synthetase); PF3D7_1253400 (acyl-CoA synthetase); PF3D7_1372400 (acyl-CoA synthetase); PF3D7_1477900 (acyl-CoA synthetase, pseudogene); PF3D7_1479000 (acyl-CoA synthetase)
- Lysohospholipase (EC 3.1.1.5): PF3D7_0102400 (lysophospholipase, putative, pseudogene); PF3D7_0218600 (patatin-like phospholipase, putative); PF3D7_0702200 (lysophospholipase lpl20); PF3D7_0936700 (lysophospholipase, putative); PF3D7_0937200 (lysophospholipase, putative); PF3D7_1401500 (esterase, putative); PF3D7_1476700 (lysophospholipase lpl1, lpl1); PF3D7_1476800 (lysophospholipase, putative)
- Lysophospholipase (EC 3.1.1.5): PF3D7_1001400 (exported lipase 1)
- lysophospholipase: PF3D7_1120400 (alpha/beta hydrolase fold domain containing protein, putative)
- NADH-cytochrome b5 reductase (EC 1.6.2.2): PF3D7_1367500 (NADH-cytochrome b5 reductase, putative)
- patatin-like phospholipase 1 (EC 3.1.1.4): PF3D7_0209100 (patatin-like phospholipase 1; PNPLA1)
- Phosphatidate phosphatase (EC 3.1.3.4): PF3D7_0805600 (phosphatidic acid phosphatase 2; phospholipid phosphatase pap2)
- Phosphatidylcholine-sterol O-acyltransferase (EC 2.3.1.43): PF3D7_0629300 (phospholipase, putative phosphatidylcholine-sterol acyltransferase, putative)
- Phospholipase A1 (EC 3.1.1.32): PF3D7_0814400 (phospholipase DDHD1, putative)
- Phospholipase A2 (EC 3.1.1.4): PF3D7_0218600 (patatin-like phospholipase, putative); PF3D7_1358000 (patatin-like phospholipase, putative)
- Phospholipase C (EC 3.1.4.11): PF3D7_1013500 (phosphoinositide-specific phospholipase C)
- Stearoyl-CoA desaturase (EC 1.14.19.1): PF3D7_0511200 (stearoyl-CoA desaturase)
- Triacylglycerol lipase (EC 3.1.1.3): PF3D7_0924000 (patatin-like phospholipase, putative); PF3D7_1427100 (lipase, putative)
- Triacylglycerol lipase (EC 3.1.1.13): PF3D7_1126600 (steryl ester hydrolase, putative)

Category: Biochemistry > Lipid metabolism
